acetyl-CoA fermentation to butanoate (MetaCyc pathway; reactions matched in BKMS-react)

1. (3R)-3-hydroxybutanoyl-CoA = crotonoyl-CoA + H2O
   enzyme: enoyl-CoA hydratase 2 (EC 4.2.1.119) [Homo sapiens HSD17B4; Mus musculus Hsd17b4; Saccharomyces cerevisiae S288C FOX2; Arabidopsis thaliana ECH2]; crotonobetainyl-CoA hydratase (EC 4.2.1.149) [Escherichia coli K-12 caiD]; short-chain-enoyl-CoA hydratase (EC 4.2.1.150); enoyl-CoA hydratase (EC 4.2.1.17) [Homo sapiens HADHA, ECHS1, EHHADH; Mus musculus Hadha, Echs1, Ehhadh; Escherichia coli K-12 fadB, fadJ, paaF; Arabidopsis thaliana AIM1, ECHIA, At4g16800, MFP2; Bacillus subtilis subsp. subtilis str. 168 fadB]; 3-hydroxybutyryl-CoA dehydratase (EC 4.2.1.55); 3-hydroxyacyl-[acyl-carrier-protein] dehydratase (EC 4.2.1.59) [Homo sapiens FASN, HTD2; Mus musculus Fasn; Saccharomyces cerevisiae S288C FAS1; Escherichia coli K-12 fabA, fabZ; Arabidopsis thaliana MTHD; Bacillus subtilis subsp. subtilis str. 168 fabZ]
   note: natural substrates
   ids: KEGG R03027,R05595; MetaCyc 3-HYDROXBUTYRYL-COA-DEHYDRATASE-RXN; SABIO-RK 2877,5195; BRENDA BR433,BS18665
2. butanoyl-CoA + 2 NAD+ + 2 reduced ferredoxin [iron-sulfur] cluster = (E)-but-2-enoyl-CoA + 2 NADH + 2 oxidized ferredoxin [iron-sulfur] cluster
   enzyme: butanoyl-CoA dehydrogenase complex (NAD+, ferredoxin) (EC 1.3.1.109)
   note: natural substrates, generic, protein
   ids: MetaCyc RXN-16834; BRENDA BR53263
3. butyryl-CoA + acetate = acetyl-CoA + butanoate
   enzyme: propionate CoA-transferase (EC 2.8.3.1); 5-hydroxypentanoate CoA-transferase (EC 2.8.3.14); acetate CoA-transferase (EC 2.8.3.8) [Escherichia coli K-12 atoA, atoD, ydiF]; butyrate-acetoacetate CoA-transferase (EC 2.8.3.9)
   note: natural substrates
   ids: KEGG R01179; MetaCyc R11-RXN; BRENDA BS358809
4. 2 acetyl-CoA = CoA + acetoacetyl-CoA
   enzyme: acetyl-CoA C-myristoyltransferase (EC 2.3.1.155) [Homo sapiens SCP2, ACAA1; Mus musculus Scp2, Acaa1a, Acaa1b]; acetyl-CoA C-acyltransferase (EC 2.3.1.16) [Homo sapiens HADHB, SCP2, ACAA1, ACAA2; Mus musculus Hadhb, Scp2, Acaa1a, Acaa1b, Acaa2; Saccharomyces cerevisiae S288C POT1; Escherichia coli K-12 fadA, fadI; Arabidopsis thaliana KAT1, PED1, KAT5; Bacillus subtilis subsp. subtilis str. 168 fadA]; [acyl-carrier-protein] S-acetyltransferase (EC 2.3.1.38) [Homo sapiens FASN; Mus musculus Fasn; Saccharomyces cerevisiae S288C FAS1]; acetyl-CoA C-acetyltransferase (EC 2.3.1.9) [Homo sapiens ACAT2, ACAA1, ACAT1, ACAA2; Mus musculus Acat2, Acaa1a, Acaa1b, Acat1, Acaa2; Saccharomyces cerevisiae S288C ERG10; Escherichia coli K-12 atoB, yqeF; Arabidopsis thaliana ACCT1, ACCT2; Bacillus subtilis subsp. subtilis str. 168 mmgA]; hydroxymethylglutaryl-CoA reductase (NADPH) (EC 1.1.1.34) [Homo sapiens HMGCR; Mus musculus Hmgcr; Saccharomyces cerevisiae S288C HMG1, HMG2; Arabidopsis thaliana HMG1, HMG2]
   note: natural substrates
   ids: KEGG R00238; MetaCyc ACETYL-COA-ACETYLTRANSFER-RXN; SABIO-RK 531; BRENDA BR44092
5. acetoacetyl-CoA + NADPH + H+ = (3R)-3-hydroxybutyryl-CoA + NADP+
   enzyme: 3-oxoacyl-[acyl-carrier-protein] reductase (EC 1.1.1.100) [Homo sapiens CBR4, FASN; Mus musculus Cbr4, Fasn; Saccharomyces cerevisiae S288C OAR1, FAS2; Escherichia coli K-12 fabG; Arabidopsis thaliana At1g24360; Bacillus subtilis subsp. subtilis str. 168 fabG]; 3-hydroxybutyryl-CoA dehydrogenase (EC 1.1.1.157) [Bacillus subtilis subsp. subtilis str. 168 mmgB]; acetoacetyl-CoA reductase (EC 1.1.1.36)
   note: natural substrates
   ids: KEGG R01977,R05576; MetaCyc RXN-5901; SABIO-RK 5178; BRENDA BS188074,BS383049
Gene names in square brackets are Swiss-Prot proteins with that EC number.